MNXR183464: (R)-2-hydroxyacid:quinone oxidoreductase

Reaction: a quinol (MNXM4100) + 2-Oxo acid (MNXM730326) = C15602 (MNXM496895) + (R)-2-Hydroxyacid (MNXM729444)
Not balanced or not checked.
EC numbers: 1.1.5.10 (D-2-hydroxyacid dehydrogenase (quinone))

The same reaction in each source database:
- ModelSEED rxn40373 ((R)-2-hydroxyacid:quinone oxidoreductase): (R)-2-Hydroxyacid + C15602 = 2-Oxo acid + p-Hydroquinone
